methyl-coenzyme M oxidation to CO2

Source: MetaCyc pathway diagram

Identifier: PWY-5209

Processes:
1. 5-formyl-tetrahydrosarcinapterin + a methanofuran <=> H+ + tetrahydrosarcinapterin + a formylmethanofuran
   catalysed by: Ftr
2. methyl-CoM + tetrahydrosarcinapterin <=> 5-methyl-tetrahydrosarcinapterin + coenzyme M
   catalysed by: methyl-H4SPT:CoM methyltransferase
3. 5-methyl-tetrahydrosarcinapterin + an oxidized coenzyme F420 <=> 5,10-methylene-tetrahydrosarcinapterin + a reduced coenzyme F420
   catalysed by: Mer
4. H+ + 5,10-methylene-tetrahydrosarcinapterin + an oxidized coenzyme F420 <=> 5,10-methenyl-tetrahydrosarcinapterin + a reduced coenzyme F420
   catalysed by: Mtd (needs or is activated by oxidized coenzyme F420-2) (inhibited by cibacron blue 3GA)
5. H2O + 5,10-methenyl-tetrahydrosarcinapterin <=> H+ + 5-formyl-tetrahydrosarcinapterin
   catalysed by: Mch
6. a methanofuran + CO2 + H+ + 2 a reduced ferredoxin [iron-sulfur] cluster <=> H2O + 2 an oxidized ferredoxin [iron-sulfur] cluster + a formylmethanofuran
   catalysed by: formylmethanofuran dehydrogenase (FmdE, FmdC, FmdA, FmdF, FmdB, FmdD) (needs or is activated by a [4Fe-4S] iron-sulfur cluster, guanylyl molybdenum cofactor) (inhibited by hydrogen cyanide); formylmethanofuran dehydrogenase, tungsten enzyme (FwdD, FwdB, FwdA, FwdC); formylmethanofuran dehydrogenase, molybdenum enzyme (FmdC, FmdB, FwdA) (needs or is activated by guanylyl molybdenum cofactor) (inhibited by hydrogen cyanide)
